Target: 5-HT1F receptor
Class: G protein-coupled receptor
Family: 5-Hydroxytryptamine receptors
Genes: human HTR1F; mouse Htr1f; rat Htr1f

Ligands:
- Endogenous: 5-hydroxytryptamine (agonist, full agonist; pKd 8.0; human; PMID 8380639)
- Endogenous: 5-hydroxytryptamine (agonist, full agonist; pIC50 7.2; rat; PMID 8384716)
- Endogenous: 5-hydroxytryptamine (agonist, full agonist; pKi 7.7-8.0; human; PMID 15900510, 8380639, 9225282)
- Approved drug: clozapine (agonist, full agonist; pKi 6.9; human; PMID 8935801)
- Approved drug: dihydroergotamine (agonist, full agonist; pKi 6.6-7.1; human; PMID 15900510, 9225282)
- Approved drug: eletriptan (agonist, full agonist; pKi 8.0; human; PMID 10193663)
- Approved drug: ergotamine (agonist, full agonist; pKi 6.8; human; PMID 8380639)
- Approved drug: ergotamine (agonist, full agonist; pIC50 7.3; rat; PMID 8384716)
- Approved drug: lasmiditan (agonist, full agonist, selective; pKi 8.7; human; PMID 20855361)
- Approved drug: naratriptan (agonist, full agonist; pKi 8.2; human; PMID 15900510, 10193663)
- Approved drug: olanzapine (agonist, full agonist; pKi 6.5; human; PMID 8935801)
- Approved drug: quetiapine (agonist, full agonist; pKi 5.6; human; PMID 8935801)
- Approved drug: rizatriptan (agonist, full agonist; pKi 6.4-6.8; human; PMID 15900510, 10193663)
- Approved drug: sumatriptan (agonist, full agonist; pIC50 7.2; human; PMID 8384716)
- Approved drug: sumatriptan (agonist, full agonist; pKi 7.2-7.9; human; PMID 15900510, 10193663, 8380639, 9225282)
- Approved drug: xanomeline (agonist, full agonist; pKi 6.5; human; PMID 9884068)
- Approved drug: zolmitriptan (agonist, full agonist; pKi 7.4-7.5; human; PMID 15900510, 10193663)
- Approved drug: methylergonovine (antagonist; pKi 7.5; human; PMID 8380639)
- Approved drug: methysergide (antagonist; pKi 8.2; human; PMID 15900510, 8380639)
- Approved drug: methysergide (antagonist; pIC50 7.8; rat; PMID 8384716)
- Approved drug: risperidone (antagonist; pKi 5.9; human; PMID 8935801)
- Approved drug: sertindole (antagonist; pKi 6.4; human; PMID 8935801)
- Approved drug: yohimbine (antagonist; pKi 7.0; human; PMID 8380639)
- Approved drug: yohimbine (antagonist; pIC50 6.2; rat; PMID 8384716)
- α-methyl-5-HT (agonist, full agonist; pKi 6.7; human; PMID 8380639)
- 2-methyl-5-HT (agonist, full agonist; pKi 6.4; human; PMID 8380639)
- 5-BODMT (agonist, selective; pKi 8.4; human; PMID 21422162)
- 5-CT (agonist, full agonist; pIC50 5.6; rat; PMID 8384716)
- 5-CT (agonist, full agonist; pKi 6.1; human; PMID 8380639, 9225282)
- 5-MeO-DMT (agonist, full agonist; pKi 7.4; human; PMID 8380639)
- 5-MeOT (agonist, full agonist; pKi 5.9; human; PMID 8380639)
- 8-OH-DPAT (agonist, full agonist; pKi 5.8; human; PMID 8380639)
- BRL-15572 (agonist, partial agonist; pKi 6.0; human; PMID 9303567)
- BRL-54443 (agonist, full agonist; pKi 8.9; human)
- DOI (agonist, full agonist; pKi 5.8; human; PMID 8380639)
- GR 127935 (agonist, partial agonist; pKi 6.4-7.2; human; PMID 9303567, 15900510)
- LY334370 (agonist, full agonist, selective; pKi 8.7; human; PMID 15900510)
- LY344864 (agonist, full agonist, selective; pKi 8.2; human; PMID 9395253)
- NAN 190 (agonist, partial agonist; pKi 6.7; human; PMID 8380639)
- TFMPP (agonist, full agonist; pKi 6.0; human; PMID 8380639)
- [125I]LSD (agonist; pKd 9.0; mouse; PMID 1328180)
- [3H]LY334370 (agonist, full agonist; pKd 9.4; human; PMID 15900510)
- dipropyl-5-CT (agonist, full agonist; pKi 5.8; human; PMID 8380639)
- donitriptan (agonist, full agonist; pKi 5.5; human; PMID 10381763)
- tryptamine (agonist, full agonist; pKi 5.6; human; PMID 8380639)
- 1-naphthylpiperazine (antagonist; pKi 7.3; human; PMID 8380639, 9225282)
- metergoline (antagonist; pKi 6.5; human; PMID 8380639, 9225282)
- metergoline (antagonist; pIC50 6.3; rat; PMID 8384716)
- methiothepin (antagonist; pKi 6.2; human; PMID 8380639, 9225282)